# Leucine-rich repeat serine/threonine-protein kinase 2 (gene LRRK2, UniProt Q5S007, HMDBP09455, locus 12q12); also called Dardarin

Organism: Homo sapiens
Type: enzyme
EC: 2.7.11.1, 3.6.5.-
Location: Cytoplasm; Peripheral membrane protein; Membrane
General function: Involved in binding
Specific function: Probable protein kinase whose role is not yet known. May play a role in the phosphorylation of proteins central to Parkinson disease. May also have GTPase activity
Domains: Pkinase (PF00069), Miro (PF08477), LRR_1 (PF00560)

## Associated metabolites
Adenosine triphosphate; ADP; Guanosine triphosphate

## Gene Ontology
Component: cell part; intracellular
Function: gtp binding; guanyl ribonucleotide binding; guanyl nucleotide binding; protein kinase activity; purine nucleotide binding; protein serine/threonine kinase activity; nucleotide binding; transferase activity; transferase activity, transferring phosphorus-containing groups; kinase activity; nucleoside binding; purine nucleoside binding; adenyl nucleotide binding; adenyl ribonucleotide binding; atp binding; protein binding; catalytic activity; binding
Process: phosphorylation; protein amino acid phosphorylation; metabolic process; intracellular signal transduction; small gtpase mediated signal transduction; regulation of biological process; phosphate metabolic process; phosphorus metabolic process; signal transduction; regulation of cellular process; cellular metabolic process; biological regulation

## References
PMID 16541075, PMID 17974005, PMID 17344846, PMID 16352719, PMID 15541309, PMID 16081470, PMID 16321986, PMID 16087219, PMID 16269541, PMID 16532471, PMID 15541308, PMID 15726496, PMID 15732108, PMID 15852371, PMID 16240353, PMID 15880653, PMID 15929036, PMID 16251215, PMID 16272164, PMID 16333314, PMID 16272257, PMID 15680455, PMID 15680456, PMID 15680457, PMID 15811454, PMID 16001413, PMID 16250030, PMID 16172858, PMID 16157901, PMID 16247070, PMID 16157908, PMID 16157909, PMID 15925109, PMID 16298482, PMID 16102999, PMID 16533964, PMID 17019612, PMID 18213618